ATXN7: pathway-derived functional interactions
Reactome functional interaction network. Organism: Homo sapiens.

- ATXN7 is acted on by [expression control] E2F1.
- ATXN7 is functionally linked, without direction, to [same complex] ATXN7L3, ENY2, KAT2A, SAP130, SGF29, SUPT20H, SUPT3H, SUPT7L, TADA1, TADA2B, TADA3, TAF10, TAF12, TAF5L, TAF6L, TAF9, TAF9B, TRRAP, USP22.